MNXR198459: reaction in the MetaNetX namespace

Reaction: 4-Hydroxybenzyl isothiocyanate (MNXM117927) + H(+) (MNXM1) + sulfate (MNXM58) = (E)-2-(4-hydroxyphenyl)-N-(sulfonatooxy)ethenimidothioate (MNXM1372351)
Mass and charge balanced.

The same reaction in each source database:
- MetaCyc RXN-18765: (E)-2-(4-hydroxyphenyl)-N-(sulfonatooxy)ethenimidothioate => 4-hydroxybenzyl isothiocyanate + sulfate + H+
